Caption: Bioreaction network of E. coli central carbon metabolism. Arrows indicate the assumed reaction reversibility or irreversibility. Fluxes to biomass building blocks are indicated by solid arrows. The isotopomer distribution in bold metabolites is directly accessible by [13C,1H]-COSY NMR of amino acids. Abbreviations: G6P, glucose-6-phosphate; F6P, fructose-6-phosphate; P5P, pentose phosphates; PP pathway, pentose phosphate pathway; E4P, erythrose-4-phosphate; S7P, seduheptulose-7-phosphate; T3P, triose-3-phosphate; PGA, 3-phosphoglycerate; ACA, acetyl-coenzyme A; ACE, acetate; OGA, 2-oxoglutarate; PYR. pyruvate; FUM, fumarate; MAL, malate; OAA, oxaloacetate; and PTS system, PEP:carbohydrate phosphotransferase system for glucose uptake.
Paper: Metabolic Flux Responses to Pyruvate Kinase Knockout in Escherichia coli. Marcel Emmerling, et al. J Bacteriol. 2002 Jan;184(1):152-164. PMC134756, F2
Pathway figure: Bioreaction network of E
